Reactions of EC class 3.5.1 outside named pathways (BKMS-react) (part 2 of 2)

- peptide-N4-(N-acetyl-beta-glucosaminyl)asparagine amidase (EC 3.5.1.52): [protein]-N4-(N-acetyl-beta-D-glucosaminyl)-L-asparagine + H2O = N-acetyl-beta-glucosaminylamine + [protein]-L-aspartate + H+
   note: natural substrates, protein
   ids: MetaCyc 3.5.1.52-RXN
- glycosphingolipid deacylase (EC 3.5.1.69): glycosphingolipid + H2O = lyso-glycosphingolipid + fatty acid
   note: natural substrates
   ids: MetaCyc 3.5.1.69-RXN
- aculeacin-A deacylase (EC 3.5.1.70): aculeacin A + H2O = depalmitoyl-aculeacin A + palmitate
   note: natural substrates
   ids: MetaCyc 3.5.1.70-RXN
- histone deacetylase (EC 3.5.1.98): [histone]-N6-acetyl-L-lysine + H2O = [histone]-L-lysine + acetate
   note: natural substrates, protein
   ids: MetaCyc 3.5.1.98-RXN
- protein-glutamine glutaminase (EC 3.5.1.44): [protein]-L-glutamine + H2O = [protein]-alpha-L-glutamate + ammonium
   note: natural substrates, protein
   ids: MetaCyc CHEBDEAMID-RXN
- omega-amidase (EC 3.5.1.3): monoamide of a dicarboxylate + H2O = dicarboxylate + ammonium
   note: natural substrates
   ids: MetaCyc OMEGA-AMIDASE-RXN
- acyl-homoserine-lactone acylase (EC 3.5.1.97): HAI-1 + H2O = L-homoserine lactone + (R)-3-hydroxybutanoate
   note: natural substrates
   ids: MetaCyc RXN-10041
- sphingomyelin deacylase (EC 3.5.1.109): beta-D-glucosyl-N-acylsphingosine + H2O = 1-O-beta-D-glucosylsphingosine + fatty acid
   note: natural substrates, generic
   ids: MetaCyc RXN-12340
-  (EC 3.5.1): N-acetyl-beta-D-glucosaminyl-(1rarr4)-D-glucosamine + H2O = chitobiose + acetate
   note: natural substrates
   ids: MetaCyc RXN-12628
-  (EC 3.5.1): N,N,N''-triacetylchitotriose + H2O = N,N''-diacetylchitotriose + acetate
   note: natural substrates
   ids: MetaCyc RXN-12679
-  (EC 3.5.1): 4-hydroxy-2-nonenal-N-acetyl-L-cysteine + H2O = S-(4-hydroxy-nonenal-3-yl)-L-cysteine + acetate
   note: Wide specificity; also hydrolyses dehydropeptides. Used in separating D- and L- amino acids; natural substrates
   ids: MetaCyc RXN-13679
- N-acetylmuramoyl-L-alanine amidase (EC 3.5.1.28): N-acetyl-alpha-D-muramoyl-L-alanine + H2O = N-acetyl-D-muramate + L-alanine
   note: natural substrates
   ids: MetaCyc RXN-14267
- N-acetylmuramoyl-L-alanine amidase (EC 3.5.1.28): peptidoglycan dimer with pentapeptide stems (meso-diaminopimelate containing) + H2O = peptidoglycan dimer with a single pentapeptide stem (meso-diaminopimelate containing) + L-alanyl-gamma-D-glutamyl-meso-2,6-diaminopimeloyl-D-alanyl-D-alanine
   note: natural substrates, generic
   ids: MetaCyc RXN-16938
- amidase (EC 3.5.1.4): 2-hydroxyisobutyramide + H2O = 2-hydroxy-2-methylpropanoate + ammonium
   note: natural substrates
   ids: MetaCyc RXN-17608
- protein deglycase (EC 3.5.1.124): Nomega-(1-hydroxy-2-oxopropyl)-[protein]-L-arginine + H2O = [protein]-L-arginine + (R)-lactate + H+
   note: natural substrates, protein
   ids: MetaCyc RXN-17630
- protein deglycase (EC 3.5.1.124): N6-(1-hydroxy-2-oxopropyl)-[protein]-L-lysine + H2O = [protein]-L-lysine + (R)-lactate
   note: natural substrates, protein
   ids: MetaCyc RXN-17632
- jasmonoyl-L-amino acid hydrolase (EC 3.5.1.127): (+)-7-epi-jasmonoyl-L-isoleucine + H2O = (+)-7-epi-jasmonate + L-isoleucine
   note: natural substrates
   ids: MetaCyc RXN-18484
- peptide-N4-(N-acetyl-beta-glucosaminyl)asparagine amidase (EC 3.5.1.52): Man9GlcNAc2-[protein]  (isomer 9A1,2,3B1,2,3) + H2O = [protein]-L-aspartate + alpha-D-Man-(1rarr2)-alpha-D-Man-(1rarr2)-alpha-D-Man-(1rarr3)-[alpha-D-Man-(1rarr2)-alpha-D-Man-(1rarr3)-[alpha-D-Man-(1rarr2)-alpha-D-Man-(1rarr6)]-alpha-D-Man-(1rarr6)]-beta-D-Man-(1rarr4)-beta-D-GlcNAc-(1rarr4)-alpha-D-glucosaminylamine
   note: natural substrates, generic, protein
   ids: MetaCyc RXN-18912
-  (EC 3.5.1): [protein]-N6-acetyl-L-lysine + H2O = [protein]-L-lysine + acetate
   note: natural substrates, protein
   ids: MetaCyc RXN-18952
-  (EC 3.5.1): N5-phospho-L-glutamine + H2O = phosphoramidate + L-glutamate + H+
   note: natural substrates
   ids: MetaCyc RXN-19000
- 1-carboxybiuret hydrolase (EC 3.5.1.131): 1-nitrobiuret + H2O = 1-carboxynitrourea + ammonium
   note: natural substrates
   ids: MetaCyc RXN-20068
-  (EC 3.5.1.M13): alpha-acetyldigitoxin + H2O = digitoxin + acetate + H+
   note: natural substrates
   ids: MetaCyc RXN-20979
-  (EC 3.5.1): ochratoxin A + H2O = ochratoxin alpha + L-phenylalanine
   note: natural substrates
   ids: MetaCyc RXN-21094
-  (EC 3.5.1.M20);  (EC 3.5.1.M21): N-methoxy-N-methyl-N'-phenylurea compound + H2O = N,O-dimethylhydroxylamine + CO2 + 3,4-disubstituted-aniline
   note: natural substrates, generic
   ids: MetaCyc RXN-21351
-  (EC 3.5.1.M21): isoproturon + H2O + H+ = dimethylamine + CO2 + 4-(propan-2-yl)aniline
   note: natural substrates
   ids: MetaCyc RXN-21352
-  (EC 3.5.1.M21): chlorotoluron + H2O + H+ = dimethylamine + CO2 + 3-chloro-4-methylaniline
   note: natural substrates
   ids: MetaCyc RXN-21365
-  (EC 3.5.1.M21): diuron + H2O + H+ = dimethylamine + CO2 + 3,4-dichloroaniline
   note: natural substrates
   ids: MetaCyc RXN-21366
-  (EC 3.5.1.M21): fenuron + H2O + H+ = dimethylamine + CO2 + aniline
   note: natural substrates
   ids: MetaCyc RXN-21367
-  (EC 3.5.1.M21): fluometuron + H2O + H+ = dimethylamine + CO2 + 3-(trifluoromethyl)aniline
   note: natural substrates
   ids: MetaCyc RXN-21369
-  (EC 3.5.1.M21): metoxuron + H2O + H+ = dimethylamine + CO2 + 3-chloro-4-methoxyaniline
   note: natural substrates
   ids: MetaCyc RXN-21370
-  (EC 3.5.1.M21): monuron + H2O + H+ = dimethylamine + CO2 + 4-chloroaniline
   note: natural substrates
   ids: MetaCyc RXN-21371
-  (EC 3.5.1.M20);  (EC 3.5.1.M21): chlorobromuron + H2O = N,O-dimethylhydroxylamine + CO2 + 4-bromo-3-chloroaniline
   note: natural substrates
   ids: MetaCyc RXN-21372
-  (EC 3.5.1.M20);  (EC 3.5.1.M21): metobromuron + H2O = N,O-dimethylhydroxylamine + CO2 + 4-bromoaniline
   note: natural substrates
   ids: MetaCyc RXN-21373
-  (EC 3.5.1.M20);  (EC 3.5.1.M21): monolinuron + H2O = N,O-dimethylhydroxylamine + CO2 + 4-chloroaniline
   note: natural substrates
   ids: MetaCyc RXN-21374
- adenosylcobinamide hydrolase (EC 3.5.1.90): Coalpha-[alpha-(adenin-7-yl)]-Cobeta-adenosylcobamide + H2O = adenosylcobyrate + (2R)-2-[adenine-3'-phospho]-(1-aminopropane)
   note: natural substrates
   ids: MetaCyc RXN-22469
- adenosylcobinamide hydrolase (EC 3.5.1.90): cobinamide + H2O = upper-ligand--cobyrate + (R)-1-aminopropan-2-ol
   note: natural substrates
   ids: MetaCyc RXN-22474
- N-methylcarbamate hydrolase (EC 3.5.1.137): isoprocarb + H2O + H+ = 2-isopropylphenol + methylamine + CO2
   note: natural substrates
   ids: MetaCyc RXN-22492
- N-methylcarbamate hydrolase (EC 3.5.1.137): propoxur + H2O + H+ = 2-isopropoxyphenol + methylamine + CO2
   note: natural substrates
   ids: MetaCyc RXN-22493
- N-methylcarbamate hydrolase (EC 3.5.1.137): aldicarb + H2O + H+ = aldicarb oxime + methylamine + CO2
   note: natural substrates
   ids: MetaCyc RXN-22494
- N-methylcarbamate hydrolase (EC 3.5.1.137): oxamyl + H2O + H+ = (2Z)-2-(hydroxyimino)-N,N-dimethyl-2-(methylsulfanyl)acetamide + methylamine + CO2
   note: natural substrates
   ids: MetaCyc RXN-22495
- N-acetylmuramoyl-L-alanine amidase (EC 3.5.1.28): Und-PP-[beta-D-GlcNAc-(1rarr4)]-MurNAc-L-Ala-gamma-D-Glu-meso-DAP-D-Ala-D-Lac + H2O = ditrans,octacis-undecaprenyldiphospho-N-acetyl-(N-acetylglucosaminyl)muramate + L-alanyl-gamma-D-glutamyl-meso-2,6-diaminopimeloyl-D-alanyl-D-lactate + H+
   note: natural substrates
   ids: MetaCyc RXN-22613
-  (EC 3.5.1): poly-beta-1,6-N-acetyl-D-glucosamine + H2O = partially deacetylated poly-beta-1,6-N-acetyl-D-glucosamine + acetate
   note: natural substrates, generic, polymer
   ids: MetaCyc RXN0-5414
- chitin disaccharide deacetylase (EC 3.5.1.105): N,N'-diacetylchitobiose 6'-phosphate + H2O = N-monoacetylchitobiose 6'-phosphate + acetate
   note: natural substrates
   ids: MetaCyc RXN0-7001
- arylformamidase (EC 3.5.1.9): N-formyl-m-aminobenzoic acid + H2O = formate + m-aminobenzoic acid
   note: natural substrates
   ids: BRENDA BS140697
- amidase (EC 3.5.1.4): 2-arylpropionic amide + H2O = (S)-2-arylpropionic acid + NH3
   note: natural substrates, generic
   ids: BRENDA BS140502
- N-carbamoyl-D-amino-acid hydrolase (EC 3.5.1.77): N-carbamoyl-D-p-hydroxyphenylglycine + H2O = D-p-hydroxyphenylglycine + NH3 + CO2
   note: natural substrates
   ids: BRENDA BS17756
- N-carbamoyl-L-amino-acid hydrolase (EC 3.5.1.87): N-carbamoyl-L-homophenylalanine + H2O = L-homophenylalanine + NH3 + CO2
   note: natural substrates
   ids: BRENDA BS454426
- nicotinamide-nucleotide amidase (EC 3.5.1.42): nicotinamide ribonucleoside + H2O = nicotinic acid ribonucleoside + NH3
   note: natural substrates, generic, nucleotide
   ids: BRENDA BS140532
- amidase (EC 3.5.1.4): isobutyramide + H2O = isobutyrate + NH3
   note: natural substrates
   ids: BRENDA BS140518
- penicillin amidase (EC 3.5.1.11); aculeacin-A deacylase (EC 3.5.1.70): penicillin V + H2O = 6-aminopenicillanic acid + phenoxyacetic acid
   note: natural substrates
   ids: BRENDA BS116037
- mimosinase (EC 3.5.1.61): (S)-2-amino-3-(3-hydroxy-4-oxo-4H-pyridin-1-yl)propanoate + H2O = 3-hydroxy-4H-pyrid-4-one + pyruvate + NH3
   note: natural substrates
   ids: BRENDA BS432554
- amidase (EC 3.5.1.4): 2-chloropropionamide + H2O = 2-chloropropionate + NH3
   note: natural substrates
   ids: BRENDA BS140527
- N-carbamoyl-L-amino-acid hydrolase (EC 3.5.1.87): N-carbamoyl-DL-methionine + H2O = L-methionine + CO2 + NH3
   note: natural substrates
   ids: BRENDA BS190011
- arylformamidase (EC 3.5.1.9): N-formyl-o-aminoacetophenone + H2O = formate + o-aminoacetophenone
   note: natural substrates
   ids: BRENDA BS140694
- aryl-acylamidase (EC 3.5.1.13); amidase (EC 3.5.1.4); formamidase (EC 3.5.1.49); mandelamide amidase (EC 3.5.1.86): butyramide + H2O = n-butyrate + NH3
   note: natural substrates
   ids: BRENDA BS140519
- amidase (EC 3.5.1.4): 2 indole-3-acetonitrile + 3 H2O = indole-3-acetamide + indole-3-acetic acid + NH3
   note: natural substrates
   ids: BRENDA BS140494
- N-carbamoyl-L-amino-acid hydrolase (EC 3.5.1.87): N-carbamoyl-L-cysteine + H2O = L-cysteine + CO2 + NH3
   note: natural substrates
   ids: BRENDA BS386589
- beta-ureidopropionase (EC 3.5.1.6): 3-ureidobutyrate + H2O = 2-methyl-beta-alanine + CO2 + NH3
   note: natural substrates
   ids: BRENDA BS432610
- 4-deoxy-4-formamido-L-arabinose-phosphoundecaprenol deformylase (EC 3.5.1.B13): 4-deoxy-4-formamido-beta-L-arabinopyranosyl undecaprenyl phosphate + H2O = 4-amino-4-deoxy-alpha-L-arabinose-undecaprenyl phosphate + formate
   note: natural substrates
   ids: BRENDA BR49203
- jasmonoyl-L-amino acid hydrolase (EC 3.5.1.127): jasmonoyl-L-isoleucine + H2O = jasmonic acid + L-isoleucine
   note: natural substrates
   ids: BRENDA BS438366
- amidase (EC 3.5.1.4): N-methylpropionamide + H2O = methylamine + propionate
   note: natural substrates
   ids: BRENDA BS140516
- beta-ureidopropionase (EC 3.5.1.6); N-carbamoyl-L-amino-acid hydrolase (EC 3.5.1.87): N-carbamoyl-L-methionine + H2O = L-methionine + CO2 + NH3
   note: natural substrates
   ids: BRENDA BS189995
- acyl-homoserine-lactone acylase (EC 3.5.1.97): N-3-oxododecanoyl-(S)-homoserine lactone + H2O = (S)-homoserine + 3-oxododecanoic acid
   note: natural substrates
   ids: BRENDA BS380668
- acyl-homoserine-lactone acylase (EC 3.5.1.97): N-dodecanoyl-(S)-homoserine lactone + H2O = (S)-homoserine + dodecanoic acid
   note: natural substrates
   ids: BRENDA BS380675
- amidase (EC 3.5.1.4): DL-lactamide + H2O = DL-lactate + NH3
   note: natural substrates
   ids: BRENDA BS140526
- N-acetylmuramoyl-L-alanine amidase (EC 3.5.1.28): GlcNAc-MurNAc-L-Ala-D-isoglutaminyl-meso-diaminopimelyl-D-Ala-D-Ala + H2O = N-acetylglucosaminyl-N-acetylmuramic acid + L-Ala-D-isoglutaminyl-meso-diaminopimelyl-D-Ala-D-Ala
   note: natural substrates
   ids: BRENDA BR19242
- arylformamidase (EC 3.5.1.9): N-formyl-o-aminonitrobenzene + H2O = formate + o-nitroaniline
   note: natural substrates
   ids: BRENDA BS140696
- amidase (EC 3.5.1.4): pivalamide + H2O = pivalate + NH3
   note: natural substrates
   ids: BRENDA BS140524
- amidase (EC 3.5.1.4): propionohydrazide + H2O = hydrazine + propionate
   note: natural substrates
   ids: BRENDA BS140517
- N-methyl-2-oxoglutaramate hydrolase (EC 3.5.1.36): 2-oxopentanedioic acid 5-benzyl ester + H2O = 2-oxoglutarate + benzyl alcohol
   note: natural substrates
   ids: BRENDA BS140459
- N-methyl-2-oxoglutaramate hydrolase (EC 3.5.1.36): 2-oxopentanedioic acid 5-propyl ester + H2O = 2-oxoglutarate + propanol
   note: natural substrates
   ids: BRENDA BS140458
- N-methyl-2-oxoglutaramate hydrolase (EC 3.5.1.36): 2-oxopentanedioic acid 5-ethyl ester + H2O = 2-oxoglutarate + ethanol
   note: natural substrates
   ids: BRENDA BS140457
- fatty acid amide hydrolase (EC 3.5.1.99): (9Z)-N-ethyloctadec-9-enamide + H2O = oleic acid + ethanolamine
   note: natural substrates
   ids: BRENDA BS419484
- ceramidase (EC 3.5.1.23): N-oleoyl-D-erythro-ceramide + H2O = oleate + D-erythro-sphingosine
   note: natural substrates, generic
   ids: BRENDA BS413482
- aculeacin-A deacylase (EC 3.5.1.70): echinocandin A + H2O = cyclo-hexapeptide + linoleic acid
   note: natural substrates, generic
   ids: BRENDA BS140649
- N-(long-chain-acyl)ethanolamine deacylase (EC 3.5.1.60): N-alpha-linolenoylethanolamide + H2O = alpha-linoleate + ethanolamine
   note: natural substrates
   ids: BRENDA BS448795
- long-chain-fatty-acyl-glutamate deacylase (EC 3.5.1.55): N-long-chain-acyl-L-glutamate + H2O = a long-chain carboxylate + L-glutamate
   note: natural substrates, generic
   ids: BRENDA BR22699
- N-(long-chain-acyl)ethanolamine deacylase (EC 3.5.1.60): N-eicosapentaenoylethanolamide + H2O = eicosapentanoate + ethanolamine
   note: natural substrates
   ids: BRENDA BS448797
- acyl-homoserine-lactone acylase (EC 3.5.1.97): N-decanoyl-L-homoserine lactone + H2O = L-homoserine lactone + decanoate
   note: natural substrates
   ids: BRENDA BS406007
- sphingomyelin deacylase (EC 3.5.1.109): N-palmitoyl-D-glucosylsphingosine + H2O = palmitic acid + D-glucosylsphingosine
   note: natural substrates, generic
   ids: BRENDA BS413483
- sphingomyelin deacylase (EC 3.5.1.109): N-palmitoyl-sphingosylphosphorylcholine + H2O = palmitic acid + sphingosylphosphorylcholine
   note: natural substrates
   ids: BRENDA BS413484
- pantetheine hydrolase (EC 3.5.1.92): 6-O-[N-acetyl-alpha-D-glucosaminyl]-1-octadecylphospho-1D-myo-inositol + H2O = 6-O-alpha-D-glucosaminyl-1-octadecylphospho-1D-myo-inositol + acetate
   note: natural substrates
   ids: BRENDA BS419308
- pantetheine hydrolase (EC 3.5.1.92): 6-O-[N-acetyl-alpha-D-glucosaminyl]-1-[1,2-bis(hexadecanoyl)-sn-glycero]phospho-1D-myo-inositol + H2O = 6-O-alpha-D-glucosaminyl-1-[1,2-bis(hexadecanoyl)-sn-glycero]phospho-1D-myo-inositol + acetate
   note: natural substrates
   ids: BRENDA BS419309
- histone deacetylase (EC 3.5.1.98): N-acetyl-lysine-alpha-tubulin + H2O = acetate + alpha-tubulin
   note: natural substrates, generic
   ids: BRENDA BS413469
- amidase (EC 3.5.1.4); acetylspermidine deacetylase (EC 3.5.1.48); acetylputrescine deacetylase (EC 3.5.1.62): N1-acetylspermidine + H2O = acetate + spermidine
   note: natural substrates
   ids: BRENDA BS116338
- aryl-acylamidase (EC 3.5.1.13): 4-chloroacetanilide + H2O = acetate + 4-chloroaniline
   note: natural substrates
   ids: BRENDA BS413216
- amidase (EC 3.5.1.4): N-methylacetamide + H2O = methylamine + acetate
   note: natural substrates
   ids: BRENDA BS140514
- N-acyl-aromatic-L-amino acid amidohydrolase (EC 3.5.1.114): N-acetyl-S-geranylgeranyl-L-cysteine + H2O = 3-geranylgeranyl-L-cysteine + acetate
   note: natural substrates
   ids: BRENDA BS448793
- N-acetylglucosaminylphosphatidylinositol deacetylase (EC 3.5.1.89): 2-acetamido-2-deoxy-alpha-D-glucopyranosyl-(1->6)-phosphatidylinositol + H2O = 6-(alpha-D-glucosaminyl)-1-phosphatidyl-1D-myo-inositol + acetate
   note: natural substrates, generic
   ids: BRENDA BS419246
- histone deacetylase (EC 3.5.1.98): N-acetyl-lysine-histone H3 + H2O = acetate + histone H3
   note: natural substrates
   ids: BRENDA BS392725
- N-acyl-aromatic-L-amino acid amidohydrolase (EC 3.5.1.114): N-acetyl-S-[(2E,6E)-farnesyl]-L-cysteine + H2O = S-[(2E,6E)-farnesyl]-L-cysteine + acetate
   note: natural substrates
   ids: BRENDA BS448794
- aryl-acylamidase (EC 3.5.1.13); amidase (EC 3.5.1.4); arylformamidase (EC 3.5.1.9): acetanilide + H2O = acetate + aniline
   note: natural substrates
   ids: BRENDA BS115432
- N-acyl-aromatic-L-amino acid amidohydrolase (EC 3.5.1.114); N-acyl-aliphatic-L-amino acid amidohydrolase (EC 3.5.1.14): N-acetyl-1,2-dichlorovinyl-L-cysteine + H2O = acetate + 1,2-dichlorovinyl-L-cysteine
   note: natural substrates
   ids: BRENDA BS413467
- amidase (EC 3.5.1.4): acetohydroxamate + H2O = hydroxylamine + acetate
   note: natural substrates
   ids: BRENDA BS140512
- chitin disaccharide deacetylase (EC 3.5.1.105): GlcNAc-beta-1,4-GlcNAc-beta-1,4-GlcNAc + H2O = GlcNAc-beta-1,4-GlcNAc-beta-1,4-GlcN + acetate
   note: natural substrates
   ids: BRENDA BS426442
- ceramidase (EC 3.5.1.23): C20:1-ceramide + H2O = C20:1 fatty acid + sphingosine
   note: natural substrates, generic
   ids: BRENDA BS413308
- acyl-homoserine-lactone acylase (EC 3.5.1.97): N-tetradecanoyl-(S)-homoserine lactone + H2O = (S)-homoserine + tetradecanoic acid
   note: natural substrates
   ids: BRENDA BS380681
- N-acyl-aliphatic-L-amino acid amidohydrolase (EC 3.5.1.14): more = more
   note: natural substrates, generic
   ids: BRENDA BS1440
- chitin deacetylase (EC 3.5.1.41): glycol chitin + H2O = chitosan + acetate
   note: natural substrates, generic
   ids: BRENDA BS95084
- choloylglycine hydrolase (EC 3.5.1.24): taurolithocholic acid + H2O = lithocholate + taurine
   note: natural substrates
   ids: BRENDA BS448984
- beta-ureidopropionase (EC 3.5.1.6); N-carbamoyl-L-amino-acid hydrolase (EC 3.5.1.87): N-carbamoyl-L-alanine + H2O = L-alanine + CO2 + NH3
   note: natural substrates
   ids: BRENDA BS389254
- N-(long-chain-acyl)ethanolamine deacylase (EC 3.5.1.60): N-arachidonoylethanolamine + H2O = arachidic acid + ethanolamine
   note: natural substrates
   ids: BRENDA BS432867
- N-methylcarbamate hydrolase (EC 3.5.1.137): carbofuran + H2O = 7-phenol + methylamine + CO2
   note: natural substrates
   ids: BRENDA BS460161
- N-acetylmuramoyl-L-alanine amidase (EC 3.5.1.28): 1,6-anhydro-MurNAc-L-Ala-gamma-D-Glu-m-DAP + H2O = 1,6-anhydro-MurNAc + L-Ala-gamma-D-Glu-m-DAP
   note: natural substrates
   ids: BRENDA BS413158
- N-acetylmuramoyl-L-alanine amidase (EC 3.5.1.28): 1,6-anhydro-MurNAc-L-Ala-gamma-D-Glu-m-DAP-D-Ala-D-Ala + H2O = 1,6-anhydro-MurNAc + L-Ala-gamma-D-Glu-m-DAP-D-Ala-D-Ala
   note: natural substrates
   ids: BRENDA BS413160
- 6-aminohexanoate-oligomer exohydrolase (EC 3.5.1.46): [N-(6-aminohexanoyl)]n + H2O = [N-(6-aminohexanoyl)]n-1 + 6-aminohexanoate
   note: natural substrates, generic, polymer
   ids: BRENDA BR51052
- 6-aminohexanoate-oligomer endohydrolase (EC 3.5.1.117): [N-(6-aminohexanoyl)]n + H2O = [N-(6-aminohexanoyl)]n-x + [N-(6-aminohexanoyl)]x
   note: natural substrates, generic, polymer
   ids: BRENDA BR50459
- biuret amidohydrolase (EC 3.5.1.84): biuret + H2O = urea + CO2 + NH3
   note: natural substrates
   ids: BRENDA BS214553
- histone deacetylase (EC 3.5.1.98): N-acetyl-lysine-histone H4 + H2O = acetate + histone H4
   note: natural substrates
   ids: BRENDA BS390262
- histone deacetylase (EC 3.5.1.98): N-acetyl-lysine-MyoD + H2O = acetate + MyoD
   note: natural substrates
   ids: BRENDA BS390263
- amidase (EC 3.5.1.4): ethyl acrylate + H2O = acrylate + ethanol
   note: natural substrates
   ids: BRENDA BS140530
- glycosphingolipid deacylase (EC 3.5.1.69): ganglioside GM2 + H2O = lyso-GM2-ganglioside + octadecanoic acid
   note: natural substrates
   ids: BRENDA BR29514
- histone deacetylase (EC 3.5.1.98): N-acetyl-lysine-heat shock protein 90 + H2O = acetate + heat shock protein 90
   note: natural substrates
   ids: BRENDA BS413471
- histone deacetylase (EC 3.5.1.98): N-acetyl-lysine-histone H1 + H2O = acetate + histone H1
   note: natural substrates
   ids: BRENDA BS413472
- choloylglycine hydrolase (EC 3.5.1.24): glycolithocholic acid + H2O = lithocholate + glycine
   note: natural substrates
   ids: BRENDA BS448657
- acyl-homoserine-lactone acylase (EC 3.5.1.97): N-tetradecanoyl-L-homoserine lactone + H2O = L-homoserine lactone + tetradecanoate
   note: natural substrates
   ids: BRENDA BS445996
- amidase (EC 3.5.1.4): 1-naphthaleneacetamide + H2O = 1-naphthaleneacetic acid + NH3
   note: natural substrates
   ids: BRENDA BS140493
- arylformamidase (EC 3.5.1.9): 5-hydroxyformyl-DL-kynurenine + H2O = 5-hydroxy-DL-kynurenine + formate
   note: natural substrates
   ids: BRENDA BS140695
- N-carbamoyl-L-amino-acid hydrolase (EC 3.5.1.87): N-formyl-DL-methionine + H2O = L-methionine + CO2
   note: natural substrates
   ids: BRENDA BS190009
- peptide deformylase (EC 3.5.1.88): N-formyl-L-methionine-polypeptide + H2O = formate + L-methionine-polypeptide
   note: natural substrates, generic, protein
   ids: BRENDA BS259961
- peptide deformylase (EC 3.5.1.88): N-formyl-L-methionine polypeptide + H2O = formate + methionine-polypeptide
   note: natural substrates, generic, protein
   ids: BRENDA BS419480
- histone deacetylase (EC 3.5.1.98): N-acetyl-lysine-histone + H2O = acetate + histone
   note: natural substrates, protein
   ids: BRENDA BS432862
- histone deacetylase (EC 3.5.1.98): N-acetyl-lysine4-histone H3 + H2O = acetate + histone H3
   note: natural substrates
   ids: BRENDA BS432863
- N-acyl-aromatic-L-amino acid amidohydrolase (EC 3.5.1.114): Nalpha-acetylated peptide + H2O = acetate + peptide
   note: natural substrates, generic
   ids: BRENDA BS432872
- acyl-homoserine-lactone acylase (EC 3.5.1.97): N-dodecanoyl-L-homoserine lactone + H2O = L-homoserine lactone + dodecanoate
   note: natural substrates
   ids: BRENDA BS406010
- amidase (EC 3.5.1.4): (R)-(+)-2-chloropropionamide + H2O = (+)-2-chloropropionic acid + NH3
   note: natural substrates
   ids: BRENDA BS140490
- amidase (EC 3.5.1.4): (S)-(-)-2-chloropropionamide + H2O = (-)-2-chloropropionic acid + NH3
   note: natural substrates
   ids: BRENDA BS140491
- protein deglycase (EC 3.5.1.124): an S-(1-hydroxy-2-oxopropyl)-[protein]-L-arginine + H2O = a [protein]-L-arginine + (R)-lactate
   note: natural substrates, protein
   ids: BRENDA BS438189
- protein deglycase (EC 3.5.1.124): an S-(1-hydroxy-2-oxopropyl)-[protein]-L-lysine + H2O = a [protein]-L-lysine + (R)-lactate
   note: natural substrates, generic
   ids: BRENDA BS438191
- sphingomyelin deacylase (EC 3.5.1.109): a D-glucosyl-N-acylsphingosine + H2O = a carboxylate + D-glucosyl-sphingosine
   note: natural substrates, generic
   ids: BRENDA BR49718
- sphingomyelin deacylase (EC 3.5.1.109): an N-acyl-sphingosylphosphorylcholine + H2O = a carboxylate + sphingosylphosphorylcholine
   note: natural substrates, generic
   ids: BRENDA BR49717
- [amino group carrier protein]-lysine hydrolase (EC 3.5.1.130): [carrier protein LysW]-C-terminal-gamma-(L-lysyl)-L-glutamate + H2O = [carrier protein LysW]-C-terminal-L-glutamate + L-lysine
   note: natural substrates
   ids: BRENDA BS446388
- [amino group carrier protein]-ornithine hydrolase (EC 3.5.1.132): [amino group carrier protein LysW]-C-terminal-gamma-(L-ornithyl)-L-glutamate + H2O = [amino group carrier protein LysW]-C-terminal-L-glutamate + L-ornithine
   note: natural substrates
   ids: BRENDA BS461721
- penicillin amidase (EC 3.5.1.11): cephalexin + H2O = (2R)-2-[(R)-[[(2R)-2-amino-2-phenylacetyl]amino](carboxy)methyl]-5-methyl-3,6-dihydro-2H-1,3-thiazine-4-carboxylic acid
   note: natural substrates
   ids: BRENDA BS64525
- amidase (EC 3.5.1.4): propionohydroxamate + H2O = hydroxylamine + propionate
   note: natural substrates
   ids: BRENDA BS140515
- amidase (EC 3.5.1.4): hydroxylamine + acylamide = acylhydroxamate + NH3
   note: natural substrates, generic
   ids: BRENDA BS140496
- amidase (EC 3.5.1.4): carboxylic acid ester + hydroxylamine = N-hydroxy-carboxylic acid amide + alcohol
   note: natural substrates, generic
   ids: BRENDA BS140501
- amidase (EC 3.5.1.4): carboxylic acid + hydroxylamine = N-hydroxy-carboxylic acid amide + H2O
   note: natural substrates, generic
   ids: BRENDA BS140500
- acyl-homoserine-lactone acylase (EC 3.5.1.97): N-hexanoyl-L-homoserine lactone + H2O = L-homoserine lactone + hexanoate
   note: natural substrates
   ids: BRENDA BS406017
- aculeacin-A deacylase (EC 3.5.1.70); glutaryl-7-aminocephalosporanic-acid acylase (EC 3.5.1.93): aculeacin A + H2O = palmitic acid + deacyl-aculeacin A
   note: natural substrates, generic
   ids: BRENDA BR22708
- acyl-homoserine-lactone acylase (EC 3.5.1.97): N-undecanoyl-(S)-homoserine lactone + H2O = (S)-homoserine + undecanoic acid
   note: natural substrates
   ids: BRENDA BS380673
- peptide-N4-(N-acetyl-beta-glucosaminyl)asparagine amidase (EC 3.5.1.52): Manalpha(1-6)(Xylbeta(1-2))Manbeta(1-4)GlcNAcbeta(1-4)(Fucalpha(1-3))GlcNAc-Asn-Asp-Glu-Ser-Ser + H2O = Manalpha(1-6)(Xylbeta(1-2))Manbeta(1-4)GlcNAcbeta(1-4)(Fucalpha(1-3))GlcNAc + Asn-Asp-Glu-Ser-Ser
   note: natural substrates
   ids: BRENDA BR29512
- amidase (EC 3.5.1.4): 3,3,3-trifluoro-2-hydroxy-2-methylpropanamide + H2O = 3,3,3-trifluoro-2-hydroxy-2-methylpropanoic acid + NH3
   note: natural substrates
   ids: BRENDA BS383022
- ceramidase (EC 3.5.1.23): D-erythro-tetracosanoyl-sphingosine + H2O = tetracosanoate + sphingosine
   note: natural substrates
   ids: BRENDA BS383114
- ceramidase (EC 3.5.1.23): D-erythro-myristoyl-sphingosine + H2O = myristate + sphingosine
   note: natural substrates
   ids: BRENDA BS383115
- ceramidase (EC 3.5.1.23): D-erythro-oleoyl-sphingosine + H2O = oleate + sphingosine
   note: natural substrates
   ids: BRENDA BS383116
- ceramidase (EC 3.5.1.23): D-erythro-palmitoyl-sphingosine + H2O = palmitate + sphingosine
   note: natural substrates
   ids: BRENDA BS383117
- N-acyl-aliphatic-L-amino acid amidohydrolase (EC 3.5.1.14): N-acetyl-L-amino acid + H2O = carboxylic acid + L-amino acid
   note: natural substrates, generic
   ids: BRENDA BS383259
- ceramidase (EC 3.5.1.23): C20:0-ceramide + H2O = eicosanoic acid + sphingosine
   note: natural substrates, generic
   ids: BRENDA BS413307
- amidase (EC 3.5.1.4): ketoprofen amide = 2-(3-benzoylphenyl)propionic acid + NH3
   note: natural substrates
   ids: BRENDA BS140523
- N4-(beta-N-acetylglucosaminyl)-L-asparaginase (EC 3.5.1.26): N4-(beta-N-acetylglucosaminyl)-L-asparagine + H2O = N-acetyl-D-glucosaminylamine + L-aspartate
   note: natural substrates
   ids: BRENDA BS415008
- choloylglycine hydrolase (EC 3.5.1.24): glycoursodeoxycholic acid + H2O = ursodeoxycholate + glycine
   note: natural substrates
   ids: BRENDA BS448658
- mycothiol S-conjugate amidase (EC 3.5.1.115): mycothiol bimane + H2O = mycothiol + bimane
   note: natural substrates
   ids: BRENDA BS432856
- protein deglycase (EC 3.5.1.124): an Nomega-(1-hydroxy-2-oxopropyl)-[protein]-L-arginine + H2O = a [protein]-L-arginine + lactate
   note: natural substrates, protein
   ids: BRENDA BR51900
- protein deglycase (EC 3.5.1.124): an N6-(1-hydroxy-2-oxopropyl)-[protein]-L-lysine + H2O = a [protein]-L-lysine + lactate
   note: natural substrates, generic
   ids: BRENDA BR51901
- N-acetylmuramoyl-L-alanine amidase (EC 3.5.1.28): N-acetylmuramoyl-L-alanine + H2O = N-acetylmuramate + L-alanine
   note: natural substrates
   ids: BRENDA BS383262
- jasmonoyl-L-amino acid hydrolase (EC 3.5.1.127): indole-3-acetic-acid-L-alanine + H2O = indole-3-acetic-acid + L-alanine
   note: natural substrates
   ids: BRENDA BS438362
- N4-(beta-N-acetylglucosaminyl)-L-asparaginase (EC 3.5.1.26): N-[alpha-D-Man-(1-3)-alpha-D-Man-(1-6)-[alpha-D-Man-(1-2)-alpha-D-Man-(1-2)-alpha-D-Man-(1-3)]-beta-D-Man-(1-4)-beta-D-GlcNAc-(1-4)-beta-D-GlcNAc]-L-aspartate + H2O = alpha-D-Man-(1-3)-alpha-D-Man-(1-6)-[alpha-D-Man-(1-2)-alpha-D-Man-(1-2)-alpha-D-Man-(1-3)]-beta-D-Man-(1-4)-beta-D-GlcNAc-(1-4)-beta-D-GlcNAc + L-aspartate
   note: natural substrates
   ids: BRENDA BS140454